The Firmicute Prophage XhlA Holin (XhlA) Family (TC 1.E.65)

Transporter Classification Database family. Class 1: Channels/Pores; subclass 1.E: Holins. 7 transport systems.

1.E.65.1.1  Holin protein of 80 aas and 1 C-terminal TMS.
  Example: Holin of prophage PBSX in Enterococcus faecium
  Substrates: molecule
  Protein: EGP4819993.1 - holin - Enterococcus faecium - 1 TMS

1.E.65.1.2  Holin XhlA/B of 74 aas and one C-terminal TMS.
  Example: Holin of Lactococcus lactis subsp. lactis (Streptococcus lactis)
  Protein: KST88868.1 - Phage holin - Lactococcus lactis subsp. lactis - 1 TMS

1.E.65.1.3  Holin of 67 aas and one C-terminal TMS
  Example: Holin of Brevibacillus laterosporus
  Protein: WP_022583979.1 - holin - Brevibacillus laterosporus

1.E.65.1.4  Hemolysin XhlA of 83 aas and 1 C-terminal TMS.
  Example: Hemolysin XhlA family protein of Desulfosporosinus fructosivorans
  Protein: WP_135550797.1 - hemolysin XhlA family protein - Desulfosporosinus fructosivorans - 1 TMS

1.E.65.1.5  Hemolysin XhlA family protein of 87 aas and 1 C-terminal TMS.
  Example: XhlA of Desulfosporosinus fructosivorans
  Protein: MCG0749256 - MCG0749256.1 holin - Lactiplantibacillus plantarum - 1 TMS

1.E.65.1.6  Uncharacterized protein of 107 aas and 1 C-terminal TMS.
  Example: UP of Thermoactinomyces daqus
  Protein: WP_033100758.1 - hypothetical protein - Thermoactinomyces daqus - 1 TMS

1.E.65.1.7  Uncharacterized protein of 119 aas and one C-terminal TMS.
  Example: UP of Pseudomonas brassicacearum
  Protein: WP_221178964.1 - hypothetical protein - Pseudomonas brassicacearum - 1 TMS